MNXR114933: deoxysarpagine hydroxylase

Reaction: a reduced flavin + 10-deoxysarpagine + O2 = an oxidized flavin + sarpagine + H2O
Not balanced or not checked.
Compounds:
- a reduced flavin (MNXM728238; chebi:62787), C12H11N4O2*, charge 0, SMILES [*]N1C2=CC(C)=C(C)C=C2NC2=C1NC(=O)NC2=O
- 10-deoxysarpagine (MNXM732383; chebi:16060), C19H22N2O, charge 0, SMILES C/C=C1/CN2C3CC4=C(NC5=CC=CC=C54)[C@@H]2C[C@@H]1[C@H]3CO
- O2 (MNXM735438; chebi:15379), O2, charge 0, SMILES O=O
- an oxidized flavin (MNXM729100; chebi:60531), C12H8N4O2*, charge -1, SMILES [*]N1C2=CC(C)=C(C)C=C2N=C2C(=O)[N-]C(=O)N=C21
- sarpagine (MNXM735630; metacycM:CPD-4243), C19H22N2O2, charge 0, SMILES C/C=C1/CN2C3CC4=C(NC5=CC=C(O)C=C54)[C@@H]2C[C@H]1[C@H]3CO
- H2O (WATER; mnx:WATER), H2O, charge 0, SMILES [H]O[H]
EC numbers: 1.14.14.136 (deoxysarpagine hydroxylase)

The same reaction in each source database:
- MetaCyc 1.14.13.91-RXN: 10-deoxysarpagine + a reduced [NADPH-hemoprotein reductase] + dioxygen => sarpagine + an oxidized [NADPH-hemoprotein reductase] + H2O
